Organism: Tolumonas auensis (strain DSM 9187 / NBRC 110442 / TA 4)

Sub-pathway: L-histidine from 5-phospho-alpha-D-ribose 1-diphosphate
Step 1 of 9: ATP phosphoribosyltransferase, gene hisG (Tola_1735), UniProt C4LFH8, EC 2.4.2.17
  1-(5-phospho-beta-D-ribosyl)-ATP + diphosphate = 5-phospho-alpha-D-ribose 1-diphosphate + ATP [RHEA:18473]
  Cofactors: Mg(2+)
  Regulation: Feedback inhibited by histidine.
  Location: Cytoplasm
  Function: Catalyzes the condensation of ATP and 5-phosphoribose 1-diphosphate to form N'-(5'-phosphoribosyl)-ATP (PR-ATP). Has a crucial role in the pathway because the rate of histidine biosynthesis seems to be controlled primarily by regulation of HisG enzymatic activity.
  Evidence for the pathway: by sequence model
Step 4 of 9: 1-(5-phosphoribosyl)-5-[(5-phosphoribosylamino)methylideneamino] imidazole-4-carboxamide isomerase, gene hisA (Tola_1740), UniProt C4LFI3, EC 5.3.1.16
  1-(5-phospho-beta-D-ribosyl)-5-[(5-phospho-beta-D-ribosylamino)methylideneamino]imidazole-4-carboxamide = 5-[(5-phospho-1-deoxy-D-ribulos-1-ylimino)methylamino]-1-(5-phospho-beta-D-ribosyl)imidazole-4-carboxamide [RHEA:15469]
  Location: Cytoplasm
  Evidence for the pathway: by sequence model
Step 5 of 9: Imidazole glycerol phosphate synthase subunit HisF, gene hisF (Tola_1741), UniProt C4LFI4, EC 4.3.2.10
  5-[(5-phospho-1-deoxy-D-ribulos-1-ylimino)methylamino]-1-(5-phospho-beta-D-ribosyl)imidazole-4-carboxamide + L-glutamine = D-erythro-1-(imidazol-4-yl)glycerol 3-phosphate + 5-amino-1-(5-phospho-beta-D-ribosyl)imidazole-4-carboxamide + L-glutamate + H(+) [RHEA:24793]
  Location: Cytoplasm
  Evidence for the pathway: by sequence model

Pathway: L-histidine biosynthesis (amino-acid biosynthesis) in Tolumonas auensis (strain DSM 9187 / NBRC 110442 / TA 4).
